Reaction: H+ + 3 NADPH + Geranylgeranyl diphosphate <-> 3 NADP+ + Phytyl diphosphate (SABIO-RK)